Reaction: NAD+ + AKR4C9 <-> Enzyme-ligand complex (SABIO-RK)

Arabidopsis thaliana: With NAD(+) or NADP(+) as acceptor (EC 1.1.1), AKR4C9 (Q0PGJ6). Source: Characterization of two novel aldo-keto reductases from Arabidopsis: expression patterns, broad substrate specificity, and an open active-site structure suggest a role in toxicant metabolism following stress (PMID 19616008).
  - NAD+ + AKR4C9 => Enzyme-ligand complex